succinyl-diaminopimelate desuccinylase
Rhea reaction RHEA:22608 (part 2 of 2)

Enzyme classification: EC 3.5.1.18, succinyl-diaminopimelate desuccinylase
Equation: N-succinyl-(2S,6S)-2,6-diaminopimelate + H2O = (2S,6S)-2,6-diaminopimelate + succinate
Left side:
- N-succinyl-(2S,6S)-2,6-diaminopimelate [N-(3-carboxylatopropionyl)-LL-2,6-diaminopimelate(2−)]: CHEBI:58087; formula C11H16N2O7, charge -2; SMILES [NH3+][C@@H](CCC[C@H](NC(=O)CCC(=O)[O-])C(=O)[O-])C(=O)[O-]
- H2O [water]: CHEBI:15377; formula H2O, charge 0; SMILES O
Right side:
- (2S,6S)-2,6-diaminopimelate [(2S,6S)-2,6-diaminopimelic acid dizwitterion]: CHEBI:57609; formula C7H14N2O4, charge 0; SMILES [NH3+][C@@H](CCC[C@H]([NH3+])C(=O)[O-])C(=O)[O-]
- succinate [succinate(2−)]: CHEBI:30031; formula C4H4O4, charge -2; SMILES O=C([O-])CCC(=O)[O-]
Reaction SMILES (left to right): [NH3+][C@@H](CCC[C@H](NC(=O)CCC(=O)[O-])C(=O)[O-])C(=O)[O-].[H]O[H]>>[NH3+][C@@H](CCC[C@H]([NH3+])C(=O)[O-])C(=O)[O-].O=C([O-])CCC(=O)[O-]
Status: approved, chemically balanced.
Gene Ontology function: GO:0009014 succinyl-diaminopimelate desuccinylase activity
Cross-references: EcoCyc SUCCDIAMINOPIMDESUCC-RXN; MetaCyc SUCCDIAMINOPIMDESUCC-RXN; KEGG R02734

- Methylibium petroleiphilum (strain ATCC BAA-1232 / LMG 22953 / PM1): dapE, Succinyl-diaminopimelate desuccinylase (A2SGS4; by sequence model)
- Methylobacillus flagellatus (strain ATCC 51484 / DSM 6875 / VKM B-1610 / KT): dapE, Succinyl-diaminopimelate desuccinylase (Q1H051; by sequence model)
- Methylobacterium nodulans (strain LMG 21967 / CNCM I-2342 / ORS 2060): dapE, Succinyl-diaminopimelate desuccinylase (B8IFQ0; by sequence model)
- Methylobacterium radiotolerans (strain ATCC 27329 / DSM 1819 / JCM 2831 / NBRC 15690 / NCIMB 10815 / 0-1): dapE, Succinyl-diaminopimelate desuccinylase (B1M6P0; by sequence model)
- Methylobacterium sp. (strain 4-46): dapE, Succinyl-diaminopimelate desuccinylase (B0UP37; by sequence model)
- Methylocella silvestris (strain DSM 15510 / CIP 108128 / LMG 27833 / NCIMB 13906 / BL2): dapE, Succinyl-diaminopimelate desuccinylase (B8ELJ6; by sequence model)
- Methylococcus capsulatus (strain ATCC 33009 / NCIMB 11132 / Bath): dapE, Succinyl-diaminopimelate desuccinylase (Q608D9; by sequence model)
- Methylorubrum extorquens (strain CM4 / NCIMB 13688) (Methylobacterium extorquens): dapE, Succinyl-diaminopimelate desuccinylase (B7KVW2; by sequence model)
- Methylorubrum extorquens (strain PA1) (Methylobacterium extorquens): dapE, Succinyl-diaminopimelate desuccinylase (A9W376; by sequence model)
- Methylorubrum populi (strain ATCC BAA-705 / NCIMB 13946 / BJ001) (Methylobacterium populi): dapE, Succinyl-diaminopimelate desuccinylase (B1ZGA7; by sequence model)
- Mycobacterium tuberculosis (strain ATCC 25618 / H37Rv): dapE, Putative succinyl-diaminopimelate desuccinylase DapE (P9WHS9)
- Mycobacterium tuberculosis (strain CDC 1551 / Oshkosh): dapE, Putative succinyl-diaminopimelate desuccinylase DapE (P9WHS8)
- Mycolicibacterium smegmatis (strain ATCC 700084 / mc(2)155) (Mycobacterium smegmatis): dapE, Succinyl-diaminopimelate desuccinylase (A0R2G4)
- Nautilia profundicola (strain ATCC BAA-1463 / DSM 18972 / AmH): dapE, Succinyl-diaminopimelate desuccinylase (B9L8Q2; by sequence model)
- Neisseria gonorrhoeae (strain ATCC 700825 / FA 1090): dapE, Succinyl-diaminopimelate desuccinylase (Q5F812; by sequence model)
- Neisseria gonorrhoeae (strain NCCP11945): dapE, Succinyl-diaminopimelate desuccinylase (B4RKY8; by sequence model)
- Neisseria meningitidis serogroup A / serotype 4A (strain DSM 15465 / Z2491): dapE, Succinyl-diaminopimelate desuccinylase (A1ISU7; by sequence model)
- Neisseria meningitidis serogroup C (strain 053442): dapE, Succinyl-diaminopimelate desuccinylase (A9M0W6; by sequence model)
- Neisseria meningitidis serogroup C / serotype 2a (strain ATCC 700532 / DSM 15464 / FAM18): dapE, Succinyl-diaminopimelate desuccinylase (A1KUW7; by sequence model)
- Nitratiruptor sp. (strain SB155-2): dapE, Succinyl-diaminopimelate desuccinylase (A6Q4D7; by sequence model)
- Nitrobacter hamburgensis (strain DSM 10229 / NCIMB 13809 / X14): dapE, Succinyl-diaminopimelate desuccinylase (Q1QH74; by sequence model)
- Nitrobacter winogradskyi (strain ATCC 25391 / DSM 10237 / CIP 104748 / NCIMB 11846 / Nb-255): dapE, Succinyl-diaminopimelate desuccinylase (Q3SN25; by sequence model)
- Nitrosococcus oceani (strain ATCC 19707 / BCRC 17464 / JCM 30415 / NCIMB 11848 / C-107): dapE, Succinyl-diaminopimelate desuccinylase (Q3J9B0; by sequence model)
- Nitrosomonas europaea (strain ATCC 19718 / CIP 103999 / KCTC 2705 / NBRC 14298): dapE, Succinyl-diaminopimelate desuccinylase (Q82XY4; by sequence model)
- Nitrosomonas eutropha (strain DSM 101675 / C91 / Nm57): dapE, Succinyl-diaminopimelate desuccinylase (Q0ADY0; by sequence model)
- Nitrosospira multiformis (strain ATCC 25196 / NCIMB 11849 / C 71): dapE, Succinyl-diaminopimelate desuccinylase (Q2Y7X4; by sequence model)
- Novosphingobium aromaticivorans (strain ATCC 700278 / DSM 12444 / CCUG 56034 / CIP 105152 / NBRC 16084 / F199): dapE, Succinyl-diaminopimelate desuccinylase (Q2GAU5; by sequence model)
- Orientia tsutsugamushi (strain Boryong) (Rickettsia tsutsugamushi): dapE, Succinyl-diaminopimelate desuccinylase (A5CCZ1; by sequence model)
- Orientia tsutsugamushi (strain Ikeda) (Rickettsia tsutsugamushi): dapE, Succinyl-diaminopimelate desuccinylase (B3CRZ3; by sequence model)
- Paraburkholderia phymatum (strain DSM 17167 / CIP 108236 / LMG 21445 / STM815) (Burkholderia phymatum): dapE, Succinyl-diaminopimelate desuccinylase (B2JID9; by sequence model)
- Paraburkholderia phytofirmans (strain DSM 17436 / LMG 22146 / PsJN) (Burkholderia phytofirmans): dapE, Succinyl-diaminopimelate desuccinylase (B2T5K8; by sequence model)
- Paraburkholderia xenovorans (strain LB400): dapE, Succinyl-diaminopimelate desuccinylase (Q13XA2; by sequence model)
- Paracidovorax citrulli (strain AAC00-1) (Acidovorax citrulli): dapE, Succinyl-diaminopimelate desuccinylase (A1TQ19; by sequence model)
- Paracoccus denitrificans (strain Pd 1222): dapE, Succinyl-diaminopimelate desuccinylase (A1B5Y2; by sequence model)
- Paramagnetospirillum magneticum (strain ATCC 700264 / AMB-1) (Magnetospirillum magneticum): dapE, Succinyl-diaminopimelate desuccinylase (Q2W0E7; by sequence model)
- Parvibaculum lavamentivorans (strain DS-1 / DSM 13023 / NCIMB 13966): dapE, Succinyl-diaminopimelate desuccinylase (A7HPQ6; by sequence model)
- Pasteurella multocida (strain Pm70): dapE, Succinyl-diaminopimelate desuccinylase (Q9CM22; by sequence model)
- Pectobacterium atrosepticum (strain SCRI 1043 / ATCC BAA-672) (Erwinia carotovora subsp. atroseptica): dapE, Succinyl-diaminopimelate desuccinylase (Q6D7N4; by sequence model)
- Pelagibacter ubique (strain HTCC1062): dapE, Succinyl-diaminopimelate desuccinylase (Q4FNF5; by sequence model)
- Phenylobacterium zucineum (strain HLK1): dapE, Succinyl-diaminopimelate desuccinylase (B4RDU4; by sequence model)
- Photobacterium profundum (strain SS9): dapE, Succinyl-diaminopimelate desuccinylase (Q6LTW8; by sequence model)
- Photorhabdus laumondii subsp. laumondii (strain DSM 15139 / CIP 105565 / TT01) (Photorhabdus luminescens subsp. laumondii): dapE, Succinyl-diaminopimelate desuccinylase (Q7N3J4; by sequence model)
- Polaromonas naphthalenivorans (strain CJ2): dapE, Succinyl-diaminopimelate desuccinylase (A1VN92; by sequence model)
- Polaromonas sp. (strain JS666 / ATCC BAA-500): dapE, Succinyl-diaminopimelate desuccinylase (Q12C18; by sequence model)
- Polynucleobacter asymbioticus (strain DSM 18221 / CIP 109841 / QLW-P1DMWA-1) (Polynucleobacter necessarius subsp. asymbioticus): dapE, Succinyl-diaminopimelate desuccinylase (A4SYV9; by sequence model)
- Polynucleobacter necessarius subsp. necessarius (strain STIR1): dapE, Succinyl-diaminopimelate desuccinylase (B1XTT6; by sequence model)
- Proteus mirabilis (strain HI4320): dapE, Succinyl-diaminopimelate desuccinylase (B4EY70; by sequence model)
- Pseudoalteromonas atlantica (strain T6c / ATCC BAA-1087): dapE, Succinyl-diaminopimelate desuccinylase (Q15TS8; by sequence model)
- Pseudoalteromonas translucida (strain TAC 125): dapE, Succinyl-diaminopimelate desuccinylase (Q3IL20; by sequence model)
- Pseudomonas aeruginosa (strain ATCC 15692 / DSM 22644 / CIP 104116 / JCM 14847 / LMG 12228 / 1C / PRS 101 / PAO1): dapE, Succinyl-diaminopimelate desuccinylase (Q9I4H5; by sequence model)
- Pseudomonas aeruginosa (strain LESB58): dapE, Succinyl-diaminopimelate desuccinylase (B7UX27; by sequence model)
- Pseudomonas aeruginosa (strain UCBPP-PA14): dapE, Succinyl-diaminopimelate desuccinylase (Q02IY2; by sequence model)
- Pseudomonas entomophila (strain DSM 28517 / CCUG 61470 / CECT 7985 / L48): dapE, Succinyl-diaminopimelate desuccinylase (Q1I614; by sequence model)
- Pseudomonas fluorescens (strain ATCC BAA-477 / NRRL B-23932 / Pf-5): dapE, Succinyl-diaminopimelate desuccinylase (Q4KHI7; by sequence model)
- Pseudomonas fluorescens (strain Pf0-1): dapE, Succinyl-diaminopimelate desuccinylase (Q3KHC5; by sequence model)
- Pseudomonas paraeruginosa (strain DSM 24068 / PA7) (Pseudomonas aeruginosa (strain PA7)): dapE, Succinyl-diaminopimelate desuccinylase (A6V936; by sequence model)
- Pseudomonas putida (strain ATCC 47054 / DSM 6125 / CFBP 8728 / NCIMB 11950 / KT2440): dapE, Succinyl-diaminopimelate desuccinylase (Q88MP5; by sequence model)
- Pseudomonas putida (strain ATCC 700007 / DSM 6899 / JCM 31910 / BCRC 17059 / LMG 24140 / F1): dapE, Succinyl-diaminopimelate desuccinylase (A5W863; by sequence model)
- Pseudomonas putida (strain GB-1): dapE, Succinyl-diaminopimelate desuccinylase (B0KS83; by sequence model)
- Pseudomonas putida (strain W619): dapE, Succinyl-diaminopimelate desuccinylase (B1JBS2; by sequence model)
- Pseudomonas savastanoi pv. phaseolicola (strain 1448A / Race 6) (Pseudomonas syringae pv. phaseolicola (strain 1448A / Race 6)): dapE, Succinyl-diaminopimelate desuccinylase (Q48F49; by sequence model)
- Pseudomonas syringae pv. syringae: dapE, Succinyl-diaminopimelate desuccinylase (Q6VE94; by sequence model)
- Pseudomonas syringae pv. syringae (strain B728a): dapE, Succinyl-diaminopimelate desuccinylase (Q4ZWU0; by sequence model)
- Pseudomonas syringae pv. tomato (strain ATCC BAA-871 / DC3000): dapE, Succinyl-diaminopimelate desuccinylase (Q886Q4; by sequence model)
- Psychrobacter arcticus (strain DSM 17307 / VKM B-2377 / 273-4): dapE, Succinyl-diaminopimelate desuccinylase (Q4FU86; by sequence model)
- Psychrobacter cryohalolentis (strain ATCC BAA-1226 / DSM 17306 / VKM B-2378 / K5): dapE, Succinyl-diaminopimelate desuccinylase (Q1QDC1; by sequence model)
- Psychrobacter sp. (strain PRwf-1): dapE, Succinyl-diaminopimelate desuccinylase (A5WD56; by sequence model)
- Psychromonas ingrahamii (strain DSM 17664 / CCUG 51855 / 37): dapE, Succinyl-diaminopimelate desuccinylase (A1SXF9; by sequence model)
- Ralstonia nicotianae (strain ATCC BAA-1114 / GMI1000) (Ralstonia solanacearum): dapE, Succinyl-diaminopimelate desuccinylase (Q8XZK5; by sequence model)
- Ralstonia pickettii (strain 12J): dapE, Succinyl-diaminopimelate desuccinylase (B2UAZ1; by sequence model)
- Rhizobium etli (strain ATCC 51251 / DSM 11541 / JCM 21823 / NBRC 15573 / CFN 42): dapE, Succinyl-diaminopimelate desuccinylase (Q2KD47; by sequence model)
- Rhizobium johnstonii (strain DSM 114642 / LMG 32736 / 3841) (Rhizobium leguminosarum bv. viciae): dapE, Succinyl-diaminopimelate desuccinylase (Q1MM75; by sequence model)
- Rhizobium leguminosarum bv. trifolii (strain WSM2304): dapE, Succinyl-diaminopimelate desuccinylase (B5ZN23; by sequence model)
- Rhizobium meliloti (strain 1021) (Ensifer meliloti) (Sinorhizobium meliloti): dapE, Succinyl-diaminopimelate desuccinylase (Q92SH1; by sequence model)
- Rhizobium rhizogenes (strain K84 / ATCC BAA-868) (Agrobacterium radiobacter): dapE, Succinyl-diaminopimelate desuccinylase (B9J8D0; by sequence model)
- Rhizorhabdus wittichii (strain DSM 6014 / CCUG 31198 / JCM 15750 / NBRC 105917 / EY 4224 / RW1) (Sphingomonas wittichii): dapE, Succinyl-diaminopimelate desuccinylase (A5VCF0; by sequence model)
- Rhodopseudomonas palustris (strain ATCC BAA-98 / CGA009): dapE, Succinyl-diaminopimelate desuccinylase (Q6NC49; by sequence model)
- Rhodopseudomonas palustris (strain BisA53): dapE, Succinyl-diaminopimelate desuccinylase (Q07TX3; by sequence model)
- Rhodopseudomonas palustris (strain BisB18): dapE, Succinyl-diaminopimelate desuccinylase (Q21B56; by sequence model)
- Rhodopseudomonas palustris (strain BisB5): dapE, Succinyl-diaminopimelate desuccinylase (Q13F22; by sequence model)
- Rhodopseudomonas palustris (strain HaA2): dapE, Succinyl-diaminopimelate desuccinylase (Q2J2C3; by sequence model)
- Rhodopseudomonas palustris (strain TIE-1): dapE, Succinyl-diaminopimelate desuccinylase (B3QCH4; by sequence model)
- Rhodospirillum centenum (strain ATCC 51521 / SW): dapE, Succinyl-diaminopimelate desuccinylase (B6IPH8; by sequence model)
- Rhodospirillum rubrum (strain ATCC 11170 / ATH 1.1.1 / DSM 467 / LMG 4362 / NCIMB 8255 / S1): dapE, Succinyl-diaminopimelate desuccinylase (Q2RNM1; by sequence model)
- Rickettsia africae (strain ESF-5): dapE, Succinyl-diaminopimelate desuccinylase (C3PM12; by sequence model)
- Rickettsia akari (strain Hartford): dapE, Succinyl-diaminopimelate desuccinylase (A8GQ98; by sequence model)
- Rickettsia bellii (strain OSU 85-389): dapE, Succinyl-diaminopimelate desuccinylase (A8GYC8; by sequence model)
- Rickettsia bellii (strain RML369-C): dapE, Succinyl-diaminopimelate desuccinylase (Q1RGL3; by sequence model)
- Rickettsia canadensis (strain McKiel): dapE, Succinyl-diaminopimelate desuccinylase (A8F095; by sequence model)
- Rickettsia conorii (strain ATCC VR-613 / Malish 7): dapE, Succinyl-diaminopimelate desuccinylase (Q92FY0; by sequence model)
- Rickettsia felis (strain ATCC VR-1525 / URRWXCal2) (Rickettsia azadi): dapE, Succinyl-diaminopimelate desuccinylase (Q4UJR2; by sequence model)
- Rickettsia massiliae (strain Mtu5): dapE, Succinyl-diaminopimelate desuccinylase (A8F303; by sequence model)
- Rickettsia peacockii (strain Rustic): dapE, Succinyl-diaminopimelate desuccinylase (C4K2X8; by sequence model)
- Rickettsia prowazekii (strain Madrid E): dapE, Succinyl-diaminopimelate desuccinylase (Q9ZC93; by sequence model)
- Rickettsia rickettsii (strain Iowa): dapE, Succinyl-diaminopimelate desuccinylase (B0BVN5; by sequence model)
- Rickettsia rickettsii (strain Sheila Smith): dapE, Succinyl-diaminopimelate desuccinylase (A8GU44; by sequence model)
- Rickettsia typhi (strain ATCC VR-144 / Wilmington): dapE, Succinyl-diaminopimelate desuccinylase (Q68VN9; by sequence model)
- Roseobacter denitrificans (strain ATCC 33942 / OCh 114) (Erythrobacter sp. (strain OCh 114)) (Roseobacter denitrificans): dapE, Succinyl-diaminopimelate desuccinylase (Q16DM9; by sequence model)
- Ruegeria pomeroyi (strain ATCC 700808 / DSM 15171 / DSS-3) (Silicibacter pomeroyi): dapE, Succinyl-diaminopimelate desuccinylase (Q5LN80; by sequence model)
- Ruegeria sp. (strain TM1040) (Silicibacter sp.): dapE1, Succinyl-diaminopimelate desuccinylase 1 (Q1GC88; by sequence model); dapE2, Succinyl-diaminopimelate desuccinylase 2 (Q1GMM6; by sequence model)
- Ruthia magnifica subsp. Calyptogena magnifica: dapE, Succinyl-diaminopimelate desuccinylase (A1AVU9; by sequence model)
- Saccharophagus degradans (strain 2-40 / ATCC 43961 / DSM 17024): dapE, Succinyl-diaminopimelate desuccinylase (Q21HG2; by sequence model)
- Salmonella agona (strain SL483): dapE, Succinyl-diaminopimelate desuccinylase (B5F0L0; by sequence model)
- Salmonella arizonae (strain ATCC BAA-731 / CDC346-86 / RSK2980): dapE, Succinyl-diaminopimelate desuccinylase (A9MHQ8; by sequence model)
- Salmonella choleraesuis (strain SC-B67): dapE, Succinyl-diaminopimelate desuccinylase (Q57LM8; by sequence model)
- Salmonella dublin (strain CT_02021853): dapE, Succinyl-diaminopimelate desuccinylase (B5FQH3; by sequence model)
- Salmonella enteritidis PT4 (strain P125109): dapE, Succinyl-diaminopimelate desuccinylase (B5R4J0; by sequence model)
- Salmonella gallinarum (strain 287/91 / NCTC 13346): dapE, Succinyl-diaminopimelate desuccinylase (B5RCV3; by sequence model)
- Salmonella heidelberg (strain SL476): dapE, Succinyl-diaminopimelate desuccinylase (B4TD58; by sequence model)
- Salmonella newport (strain SL254): dapE, Succinyl-diaminopimelate desuccinylase (B4T0L0; by sequence model)
- Salmonella paratyphi A (strain AKU_12601): dapE, Succinyl-diaminopimelate desuccinylase (B5BB22; by sequence model)
- Salmonella paratyphi A (strain ATCC 9150 / SARB42): dapE, Succinyl-diaminopimelate desuccinylase (Q5PLR5; by sequence model)
- Salmonella paratyphi B (strain ATCC BAA-1250 / SPB7): dapE, Succinyl-diaminopimelate desuccinylase (A9N2Z9; by sequence model)
- Salmonella paratyphi C (strain RKS4594): dapE, Succinyl-diaminopimelate desuccinylase (C0PYS5; by sequence model)
- Salmonella schwarzengrund (strain CVM19633): dapE, Succinyl-diaminopimelate desuccinylase (B4TR55; by sequence model)
- Salmonella typhi: dapE, Succinyl-diaminopimelate desuccinylase (Q8Z4S2; by sequence model)
- Salmonella typhimurium (strain LT2 / SGSC1412 / ATCC 700720): dapE, Succinyl-diaminopimelate desuccinylase (Q8ZN75)
- Serratia proteamaculans (strain 568): dapE, Succinyl-diaminopimelate desuccinylase (A8GHK9; by sequence model)
- Shewanella amazonensis (strain ATCC BAA-1098 / SB2B): dapE, Succinyl-diaminopimelate desuccinylase (A1S647; by sequence model)
- Shewanella baltica (strain OS155 / ATCC BAA-1091): dapE, Succinyl-diaminopimelate desuccinylase (A3D547; by sequence model)
- Shewanella baltica (strain OS185): dapE, Succinyl-diaminopimelate desuccinylase (A6WNV3; by sequence model)
- Shewanella baltica (strain OS195): dapE, Succinyl-diaminopimelate desuccinylase (A9L3M8; by sequence model)
- Shewanella baltica (strain OS223): dapE, Succinyl-diaminopimelate desuccinylase (B8EA23; by sequence model)
- Shewanella denitrificans (strain OS217 / ATCC BAA-1090 / DSM 15013): dapE, Succinyl-diaminopimelate desuccinylase (Q12N78; by sequence model)
- Shewanella frigidimarina (strain NCIMB 400): dapE, Succinyl-diaminopimelate desuccinylase (Q083F0; by sequence model)
- Shewanella halifaxensis (strain HAW-EB4): dapE, Succinyl-diaminopimelate desuccinylase (B0TVI4; by sequence model)
- Shewanella loihica (strain ATCC BAA-1088 / PV-4): dapE1, Succinyl-diaminopimelate desuccinylase 1 (A3QE30; by sequence model); dapE2, Succinyl-diaminopimelate desuccinylase 2 (A3QGR1; by sequence model)
- Shewanella oneidensis (strain ATCC 700550 / JCM 31522 / CIP 106686 / LMG 19005 / NCIMB 14063 / MR-1): dapE, Succinyl-diaminopimelate desuccinylase (Q8EEB6; by sequence model)
- Shewanella pealeana (strain ATCC 700345 / ANG-SQ1): dapE, Succinyl-diaminopimelate desuccinylase (A8H424; by sequence model)
- Shewanella piezotolerans (strain WP3 / JCM 13877): dapE, Succinyl-diaminopimelate desuccinylase (B8CMP0; by sequence model)
- Shewanella putrefaciens (strain CN-32 / ATCC BAA-453): dapE, Succinyl-diaminopimelate desuccinylase (A4Y7B1; by sequence model)
- Shewanella sediminis (strain HAW-EB3): dapE, Succinyl-diaminopimelate desuccinylase (A8FW04; by sequence model)
- Shewanella sp. (strain ANA-3): dapE, Succinyl-diaminopimelate desuccinylase (A0KWH4; by sequence model)
- Shewanella sp. (strain MR-4): dapE, Succinyl-diaminopimelate desuccinylase (Q0HJ36; by sequence model)
- Shewanella sp. (strain MR-7): dapE, Succinyl-diaminopimelate desuccinylase (Q0HUU6; by sequence model)
- Shewanella sp. (strain W3-18-1): dapE, Succinyl-diaminopimelate desuccinylase (A1RJ78; by sequence model)
- Shewanella woodyi (strain ATCC 51908 / MS32): dapE, Succinyl-diaminopimelate desuccinylase (B1KDS3; by sequence model)
- Shigella boydii serotype 18 (strain CDC 3083-94 / BS512): dapE, Succinyl-diaminopimelate desuccinylase (B2TXP7; by sequence model)
- Shigella boydii serotype 4 (strain Sb227): dapE, Succinyl-diaminopimelate desuccinylase (Q31Y20; by sequence model)
- Shigella dysenteriae serotype 1 (strain Sd197): dapE, Succinyl-diaminopimelate desuccinylase (Q32D98; by sequence model)
- Shigella flexneri: dapE, Succinyl-diaminopimelate desuccinylase (P0AED8; by sequence model)
- Shigella flexneri serotype 5b (strain 8401): dapE, Succinyl-diaminopimelate desuccinylase (Q0T246; by sequence model)
- Shigella sonnei (strain Ss046): dapE, Succinyl-diaminopimelate desuccinylase (Q3YZ81; by sequence model)
- Sinorhizobium medicae (strain WSM419) (Ensifer medicae): dapE, Succinyl-diaminopimelate desuccinylase (A6U5J1; by sequence model)
- Sodalis glossinidius (strain morsitans): dapE, Succinyl-diaminopimelate desuccinylase (Q2NS82; by sequence model)
- Sphingopyxis alaskensis (strain DSM 13593 / LMG 18877 / RB2256) (Sphingomonas alaskensis): dapE, Succinyl-diaminopimelate desuccinylase (Q1GRJ2; by sequence model)
- Staphylococcus aureus (strain MRSA252): dapE, Succinyl-diaminopimelate desuccinylase (Q6GF48; by similarity)
- Staphylococcus aureus (strain MSSA476): dapE, Succinyl-diaminopimelate desuccinylase (Q6G7T6; by similarity)
- Staphylococcus aureus (strain MW2): dapE, Succinyl-diaminopimelate desuccinylase (Q8NVL7; by similarity)
- Staphylococcus aureus (strain Mu50 / ATCC 700699): dapE, Succinyl-diaminopimelate desuccinylase (Q931I4; by similarity)
- Staphylococcus aureus (strain N315): dapE, Succinyl-diaminopimelate desuccinylase (Q99SN6; by similarity)
- Staphylococcus epidermidis (strain ATCC 12228 / FDA PCI 1200): dapE, Succinyl-diaminopimelate desuccinylase (Q8CQC2; by similarity)
- Staphylococcus epidermidis (strain ATCC 35984 / DSM 28319 / BCRC 17069 / CCUG 31568 / BM 3577 / RP62A): dapE, Succinyl-diaminopimelate desuccinylase (Q5HKI1; by similarity)
- Stenotrophomonas maltophilia (strain K279a): dapE, Succinyl-diaminopimelate desuccinylase (B2FIC0; by sequence model)
- Stenotrophomonas maltophilia (strain R551-3): dapE, Succinyl-diaminopimelate desuccinylase (B4SQ35; by sequence model)
- Stutzerimonas stutzeri (strain A1501) (Pseudomonas stutzeri): dapE, Succinyl-diaminopimelate desuccinylase (A4VMY9; by sequence model)
- Sulfurimonas denitrificans (strain ATCC 33889 / DSM 1251) (Thiomicrospira denitrificans (strain ATCC 33889 / DSM 1251)): dapE, Succinyl-diaminopimelate desuccinylase (Q30QK9; by sequence model)
- Sulfurovum sp. (strain NBC37-1): dapE, Succinyl-diaminopimelate desuccinylase (A6Q7J0; by sequence model)
- Teredinibacter turnerae (strain ATCC 39867 / T7901): dapE, Succinyl-diaminopimelate desuccinylase (C5BQE9; by sequence model)
- Thioalkalivibrio sulfidiphilus (strain HL-EbGR7): dapE, Succinyl-diaminopimelate desuccinylase (B8GPR9; by sequence model)
- Thiobacillus denitrificans (strain ATCC 25259 / T1): dapE, Succinyl-diaminopimelate desuccinylase (Q3SJE0; by sequence model)
- Tolumonas auensis (strain DSM 9187 / NBRC 110442 / TA 4): dapE, Succinyl-diaminopimelate desuccinylase (C4LDG0; by sequence model)
- Variovorax paradoxus (strain S110): dapE, Succinyl-diaminopimelate desuccinylase (C5CLT2; by sequence model)
- Verminephrobacter eiseniae (strain EF01-2): dapE, Succinyl-diaminopimelate desuccinylase (A1WEL1; by sequence model)
- Vesicomyosocius okutanii subsp. Calyptogena okutanii (strain HA): dapE, Succinyl-diaminopimelate desuccinylase (A5CXE9; by sequence model)
- Vibrio atlanticus (strain LGP32) (Vibrio splendidus (strain Mel32)): dapE, Succinyl-diaminopimelate desuccinylase (B7VIL8; by sequence model)
- Vibrio campbellii (strain ATCC BAA-1116): dapE, Succinyl-diaminopimelate desuccinylase (A7MY37; by sequence model)
- Vibrio cholerae serotype O1 (strain ATCC 39315 / El Tor Inaba N16961): dapE, Succinyl-diaminopimelate desuccinylase (Q9KQ52)
- Vibrio cholerae serotype O1 (strain ATCC 39541 / Classical Ogawa 395 / O395): dapE, Succinyl-diaminopimelate desuccinylase (A5F6B5; by sequence model)
- Vibrio cholerae serotype O1 (strain M66-2): dapE, Succinyl-diaminopimelate desuccinylase (C3LPF7; by sequence model)
- Vibrio parahaemolyticus serotype O3:K6 (strain RIMD 2210633): dapE, Succinyl-diaminopimelate desuccinylase (Q87MI6; by sequence model)
- Vibrio vulnificus (strain CMCP6): dapE, Succinyl-diaminopimelate desuccinylase (Q8DBA6; by sequence model)
- Vibrio vulnificus (strain YJ016): dapE, Succinyl-diaminopimelate desuccinylase (Q7MIL6; by sequence model)
- Wigglesworthia glossinidia brevipalpis: dapE, Succinyl-diaminopimelate desuccinylase (Q8D2S2; by sequence model)
- Wolbachia pipientis subsp. Culex pipiens (strain wPip): dapE, Succinyl-diaminopimelate desuccinylase (B3CLN1; by sequence model)
- Wolbachia pipientis wMel: dapE, Succinyl-diaminopimelate desuccinylase (Q73GZ0; by sequence model)
- Wolbachia sp. subsp. Brugia malayi (strain TRS): dapE, Succinyl-diaminopimelate desuccinylase (Q5GS68; by sequence model)
- Wolinella succinogenes (strain ATCC 29543 / DSM 1740 / CCUG 13145 / JCM 31913 / LMG 7466 / NCTC 11488 / FDC 602W) (Vibrio succinogenes): dapE, Succinyl-diaminopimelate desuccinylase (Q7MSC2; by sequence model)
- Xanthobacter versatilis: dapE, Succinyl-diaminopimelate desuccinylase (A7IH44; by sequence model)
- Xanthomonas campestris pv. campestris (strain 8004): dapE, Succinyl-diaminopimelate desuccinylase (Q4USS4; by sequence model)
- Xanthomonas campestris pv. campestris (strain ATCC 33913 / DSM 3586 / NCPPB 528 / LMG 568 / P 25): dapE, Succinyl-diaminopimelate desuccinylase (Q8PAU0; by sequence model)
- Xanthomonas campestris pv. campestris (strain B100): dapE, Succinyl-diaminopimelate desuccinylase (B0RW53; by sequence model)
- Xanthomonas citri pv. citri (strain 306): dapE, Succinyl-diaminopimelate desuccinylase (Q8PMJ5; by sequence model)
- Xanthomonas euvesicatoria pv. vesicatoria (strain 85-10) (Xanthomonas campestris pv. vesicatoria): dapE, Succinyl-diaminopimelate desuccinylase (Q3BVJ3; by sequence model)
- Xanthomonas oryzae pv. oryzae (strain KACC10331 / KXO85): dapE, Succinyl-diaminopimelate desuccinylase (Q5H1C8; by sequence model)
- Xanthomonas oryzae pv. oryzae (strain MAFF 311018): dapE, Succinyl-diaminopimelate desuccinylase (Q2P492; by sequence model)
- Xanthomonas oryzae pv. oryzae (strain PXO99A): dapE, Succinyl-diaminopimelate desuccinylase (B2SQY5; by sequence model)
- Xylella fastidiosa (strain 9a5c): dapE, Succinyl-diaminopimelate desuccinylase (Q9PH30; by sequence model)
- Xylella fastidiosa (strain M12): dapE, Succinyl-diaminopimelate desuccinylase (B0U296; by sequence model)
- Xylella fastidiosa (strain M23): dapE, Succinyl-diaminopimelate desuccinylase (B2I6B4; by sequence model)
- Xylella fastidiosa (strain Temecula1 / ATCC 700964): dapE, Succinyl-diaminopimelate desuccinylase (Q87F49; by sequence model)
- Yersinia enterocolitica serotype O:8 / biotype 1B (strain NCTC 13174 / 8081): dapE, Succinyl-diaminopimelate desuccinylase (A1JL17; by sequence model)
- Yersinia pestis: dapE, Succinyl-diaminopimelate desuccinylase (Q7CJI9; by sequence model)
- Yersinia pestis (strain Pestoides F): dapE, Succinyl-diaminopimelate desuccinylase (A4TMM3; by sequence model)
- Yersinia pestis bv. Antiqua (strain Angola): dapE, Succinyl-diaminopimelate desuccinylase (A9R2H7; by sequence model)
- Yersinia pestis bv. Antiqua (strain Antiqua): dapE, Succinyl-diaminopimelate desuccinylase (Q1C5R3; by sequence model)
- Yersinia pestis bv. Antiqua (strain Nepal516): dapE, Succinyl-diaminopimelate desuccinylase (Q1CK18; by sequence model)
- Yersinia pseudotuberculosis serotype I (strain IP32953): dapE, Succinyl-diaminopimelate desuccinylase (Q668G5; by sequence model)
- Yersinia pseudotuberculosis serotype IB (strain PB1/+): dapE, Succinyl-diaminopimelate desuccinylase (B2K985; by sequence model)
- Yersinia pseudotuberculosis serotype O:1b (strain IP 31758): dapE, Succinyl-diaminopimelate desuccinylase (A7FG57; by sequence model)
- Yersinia pseudotuberculosis serotype O:3 (strain YPIII): dapE, Succinyl-diaminopimelate desuccinylase (B1JSH5; by sequence model)
- Zymomonas mobilis subsp. mobilis (strain ATCC 31821 / ZM4 / CP4): dapE, Succinyl-diaminopimelate desuccinylase (Q5NM04; by sequence model)

Literature: PMID:9671518, PMID:12962500, PMID:13756049, PMID:18712420
